fev (ZFIN:ZDB-GENE-070112-1852)
GO-CAM causal activity model. Organism: Danio rerio.

Annotated activities:
- fev acts causally upstream of or within regulation of DNA-templated transcription [direct assay: PMID 23591790]
- fev acts causally upstream of or within hematopoietic stem cell differentiation [mutant phenotype: PMID 23591790]
- fev has transcription cis-regulatory region binding [direct assay: PMID 23591790]